EC 3.6.1.63, alpha-D-ribose 1-methylphosphonate 5-triphosphate diphosphatase (SABIO-RK enzyme)
Class: Hydrolases > Acting on acid anhydrides > In phosphorous-containing anhydrides

Reactions measured:
- H2O + D-Ribose 5-triphosphate <-> Diphosphate + D-Ribose 5-phosphate
- H2O + alpha-D-Ribose 1-methylphosphonate 5-triphosphate <-> Diphosphate + alpha-D-Ribose 1-methylphosphonate 5-phosphate
- H2O + D-Ribose 5-diphosphate <-> Phosphate + D-Ribose 5-phosphate